Flavonoid biosynthetic pathway in Arabidopsis (adapted from )
Influence of the Testa on Seed Dormancy, Germination, and Longevity in Arabidopsis. Isabelle Debeaujon, et al. Plant Physiol. 2000 Feb;122(2):403-414. PMC58877, F1

Flavonoid biosynthetic pathway in Arabidopsis (adapted from ). The scheme is simplified to show essentially the steps leading to proanthocyanidins, anthocyanins, and flavonols. Only the mutants corresponding to genes of known function are presented. The mutants in parentheses correspond to regulatory genes, the others to structural genes encoding the enzymes chalcone synthase (CHS), chalcone isomerase (CHI), flavonoid 3-hydroxylase (F3H), flavonoid 3′-hydroxylase (F3′H), dihydroflavonol reductase (DFR), and a dihydroflavonol reductase-like (DFR-like), as indicated in square brackets. The dashed arrow represents several steps.

Possible Homo sapiens genes, matched automatically to the figure's text: LYST
